SAMHD1: innate immunity interactions
Curated in InnateDB. Organism: Homo sapiens.

- APP physically associates with SAMHD1 (physical association). protein array, PMID 21832049
- RNF2 (RING1B) physically associates with SAMHD1 (physical association). anti bait coimmunoprecipitation, epithelial cell, prostate gland, PMID 24457600